Possible Homo sapiens genes, matched automatically to the figure's text: TJP1, RPSA, LRP1, PTPRA, MVP, FZD1, FZD10, FZD2, FZD3, FZD4, FZD5, FZD6, FZD7, FZD8, FZD9, WNT1, WNT2, WNT2B, WNT3, WNT3A, WNT4, WNT6, WNT7A, WNT7B, WNT8A, WNT8B, WNT9A, WNT9B, WNT10A, WNT10B, WNT11, WNT16, WNT5A, WNT5B, FGFBP1, COL6A1, COL6A2, COL6A3, COL6A5, COL6A6, COL7A1, COL8A1, COL8A2, COL9A1, COL9A2, COL9A3, COL10A1, COL11A1, COL11A2, COL12A1, COL13A1, COL14A1, COL15A1, COL16A1, COL17A1, COL18A1, COL19A1, COL20A1, COL21A1, COL22A1, COL23A1, COL24A1, COL25A1, COL26A1, COL27A1, COL28A1, COL1A1, COL1A2, COL4A1, COL4A2, COL4A3, COL4A4, COL4A5, COL4A6, COL5A1, COL5A2, COL5A3, PLVAP

Caption: Proposed model for the role of Fgfbp1 in BBB maturation. In WT brain ECs, the Wnt/β-catenin pathway induces transcription of the Fgfbp1 gene. Fgfbp1 protein (purple crescent) is secreted in the BM, where it mobilizes Wnt ligands (pink hexagons) and facilitates their interaction with the Frizzled/LRP receptors near cell junctions, thus maintaining Wnt/β-catenin signaling and BBB properties (e.g. suppression of Plvap). In addition, Fgfbp1 promotes secretion and/or stabilization of collagen IV (green), but not laminin (orange) in the BM, thus stabilizing EC-pericyte (yellow) interactions. In the absence of Fgfbp1, Wnt ligands, that are either immobilized or sequestered by HSPGs (purple) in the BM interact less effectively with their cognate Frizzled/LRP receptors, leading to reduced β-catenin signaling in ECs, increased expression of Plvap and increased BBB permeability.
Paper: Fgfbp1 promotes blood-brain barrier development by regulating collagen IV deposition and maintaining Wnt/β-catenin signaling. Azzurra Cottarelli, et al. Development. 2020 Aug 15;147(16):dev185140. PMC7473640, F8
Pathway figure: Fgfbp1 promotes blood-brain barrier development by regulating collagen IV deposition and maintaining Wnt/Beta-catenin signaling
